Organism: Homo sapiens
Source: CORUM
Cell line: HEK293 cells
Purification: coimmunoprecipitation
Reference: PMID 19815549

Subunits (3):
- DNAJB9 (DnaJ heat shock protein family (Hsp40) member B9): DnaJ homolog subfamily B member 9
- TMEM67 (transmembrane protein 67): Meckelin
- DNAJC10 (DnaJ heat shock protein family (Hsp40) member C10): DnaJ homolog subfamily C member 10

Complex: DNAJB9-DNAJC10-TMEM67 complex
TMEM67 (MKS3) co-precipitated with mutant proprotein surfactant protein C (SP-C), DNAJB9 (ERdj4), and DNAJC10 (ERdj5), but did not interact with wild-type SP-C.
Synonyms: TMEM67-ER chaperone complex
Functions: endoplasmic reticulum; ERAD pathway
